5'-Benzoylphosphoadenosine (cpd03854) in ModelSEED biochemistry

formula C17H17N5O8P, charge -1, mass 450.0; SMILES Nc1ncnc2c1ncn2[C@@H]1O[C@H](COP(=O)([O-])OC(=O)c2ccccc2)[C@@H](O)[C@H]1O; InChIKey PTJTVELTWZMHPG-XNIJJKJLSA-M

Synonyms: 5'-O-[(benzoyloxy)phosphinato]adenosine; 5'-adenylic acid benzoyl ester(1-); 5'-benzoylphosphoadenosine(1-); Bz-AMP(1-); benzoyl-AMP

KEGG C06433; ChEBI 149705

Consumed in:
- H2O + 5'-Benzoylphosphoadenosine => AMP + 2 H+ + Benzoate (rxn01036, EC 3.6.1.20)
- PPi + 5'-Benzoylphosphoadenosine => ATP + H+ + Benzoate (rxn56788)
- CoA + 5'-Benzoylphosphoadenosine <=> AMP + H+ + Benzoyl-CoA (rxn56789)